# fatty acid oxidation (hexanoate) (PW001019)

Organism: Escherichia coli K-12 MG1655
Source: ECMDB

## Reactions of these enzymes among the pathway's metabolites
1. 3-Oxohexanoyl-CoA + Coenzyme A => Acetyl-CoA + Octanoyl-CoA; enzyme: 3-ketoacyl-CoA thiolase (fadA), 3-ketoacyl-CoA thiolase_ (fadI)

## Proteins
3-ketoacyl-CoA thiolase (fadA, b3845, P21151); 3-ketoacyl-CoA thiolase_ (fadI, b2342, P76503); Fatty acid oxidation complex subunit alpha_ (fadJ, b2341, P77399); Probable enoyl-CoA hydratase paaF (paaF, b1393, P76082); Short-chain-fatty-acid--CoA ligase (fadK, b1701, P38135)

## Metabolites
(S)-Hydroxyhexanoyl-CoA; 3-Oxohexanoyl-CoA; Acetyl-CoA; Adenosine monophosphate; Adenosine triphosphate; Caproic acid; Coenzyme A; Hydrogen ion; NAD; NADH; Octanoyl-CoA; Water; trans-2-Hexenoyl-CoA